Type: protein
Organism: Homo sapiens

Targets:
1. [this protein] up-regulates GPC1 by binding. PMID 10364234
2. [this protein] up-regulates ROBO (protein family) by binding. PMID 16226035

Regulator: SLIT1
Identifier: O75093
Protein name: Slit homolog 1 protein